Oseltamivir Pathway Map (EAWAG-BBD)

This pathway was contributed by Debora Käser, Eawag.

Oseltamivir is an antiviral drug which is used to treat flu symptoms. It is marketed asTamiflu in the form of oseltamivir phophate. In human body, oseltamivir phosphate is metabolized to its active metabolite oseltamivir carboxylate, which then inhibits influenza A and B neuraminidases (Vishkaee et al., 2013).

In laboratory batch experiments with activated sludge from a membrane bioreactor, the main transformation product observed was the product of carboxylic acid, i.e. oseltamivir carboxylate (Helbling et al., 2010). Oseltamivir carboxylate was observed to be further degraded in mixed communities from water, sediment and wastewater. Two bacterial strains could be isolated from water and wastewater that used Oseltamivir carboxylate as sole carbon and energy sources. Natural communities amended with these strains showed increased mineralization potential (Accinelli et al., 2013).

The following is a text-format oseltamivir map. Mixed bacterial cultures from activated sludge treatment can initiate the pathway. Follow the links for more information on compounds or reactions. This map is also available in graphic (3k) format.
                       Oseltamivir
Aerobic mixed culture
from activated sludge treatment
|
| oseltamivir
| hydrolase
|
v Oseltamivir carboxylate | | | v | | | v Carbon Dioxide + Water